MNXR170838: reaction in the MetaNetX namespace

Reaction: CO2 + succinate semialdehyde + methylamine + formate = H(+) + (E)-2-((N-methylformamido) methylene)succinate + 2 H2O
Mass and charge balanced.

The same reaction in each source database:
- Rhea 57032: (E)-2-((N-methylformamido) methylene)succinate + 2 H2O + H(+) = succinate semialdehyde + methylamine + formate + CO2
